Relations between molecules in a Homo sapiens pathway from HumanCyc.
The pairs below are inferred automatically from reactions and complexes. Any citations are for those, not for the pair itself.

- UGT8 catalyses a step that precedes the step catalysed by GAL3ST1 [PMID 8830034, 9125199]; ST3GAL5 [PMID 9125199, 16934889].
- N-acyl-beta-D-galactosylsphingosine is consumed under control of GAL3ST1 [PMID 8830034, 9030544]; ST3GAL5 [PMID 16934889].
- digalactosylceramide is consumed under control of GAL3ST1.
- N-acylsphingosine is consumed under control of UGT8 [PMID 423891, 9125199].
- CMP-N-acetyl-beta-neuraminate(2-) is consumed under control of ST3GAL5 [PMID 3064817, 8333853, 8611500, 8920913, 9822625, 10206952 and 7 more].
- 3'-phosphonato-5'-adenylyl sulfate(4-) is consumed under control of GAL3ST1 [PMID 1330860, 8830034, 9030544, 23574804].
- UDP-alpha-D-galactose(2-) is consumed under control of UGT8 [PMID 9125199, 9748263, 23290777, 25519837].
- N-acyl-beta-D-galactosylsphingosine is used to produce N-acetyl-alpha-neuraminosyl-(2->3)-beta-D-galactosylceramide, beta-D-galactosylceramide sulfate(1-), cytidine 5'-monophosphate(2-), digalactosylceramide; UDP(3-) [PMID 7930586]; adenosine 3',5'-bismonophosphate(4-) [PMID 9030544].
- digalactosylceramide is used to produce adenosine 3',5'-bismonophosphate(4-), digalactosylceramide sulfate.
- N-acylsphingosine is used to produce N-acyl-beta-D-galactosylsphingosine [PMID 423891, 9125199]; UDP(3-) [PMID 423891, 8643456, 9125199, 14662772, 15799713, 23290777].
- CMP-N-acetyl-beta-neuraminate(2-) is used to produce N-acetyl-alpha-neuraminosyl-(2->3)-beta-D-galactosylceramide; cytidine 5'-monophosphate(2-) [PMID 2373995, 7559389, 7901202, 8027041, 8288606, 8333853 and 36 more].
- 3'-phosphonato-5'-adenylyl sulfate(4-) is used to produce beta-D-galactosylceramide sulfate(1-), digalactosylceramide sulfate; adenosine 3',5'-bismonophosphate(4-) [PMID 1147079, 1330860, 1554716, 1588921, 1898735, 1899619 and 116 more].
- UDP-alpha-D-galactose(2-) is used to produce N-acyl-beta-D-galactosylsphingosine, digalactosylceramide; UDP(3-) [PMID 806951, 1714903, 2333095, 6156677, 7072193, 8631849 and 31 more].
- GAL3ST1 controls production of digalactosylceramide sulfate; adenosine 3',5'-bismonophosphate(4-) [PMID 1330860, 8830034, 9030544, 23574804]; beta-D-galactosylceramide sulfate(1-) [PMID 8830034].
- ST3GAL5 controls production of N-acetyl-alpha-neuraminosyl-(2->3)-beta-D-galactosylceramide [PMID 16934889]; cytidine 5'-monophosphate(2-) [PMID 3064817, 8333853, 8611500, 8920913, 9822625, 10206952 and 7 more].
- UGT8 controls production of N-acyl-beta-D-galactosylsphingosine [PMID 423891, 9125199]; UDP(3-) [PMID 423891, 9125199, 25519837].
- N-acyl-beta-D-galactosylsphingosine reacts with CMP-N-acetyl-beta-neuraminate(2-), UDP-alpha-D-galactose(2-); 3'-phosphonato-5'-adenylyl sulfate(4-) [PMID 9030544].
- digalactosylceramide reacts with 3'-phosphonato-5'-adenylyl sulfate(4-).
- N-acylsphingosine reacts with UDP-alpha-D-galactose(2-).

Genes (3): GAL3ST1, ST3GAL5, UGT8
Small molecules (12): 3'-phosphonato-5'-adenylyl sulfate(4-); CMP-N-acetyl-beta-neuraminate(2-); N-acetyl-alpha-neuraminosyl-(2->3)-beta-D-galactosylceramide; N-acyl-beta-D-galactosylsphingosine; N-acylsphingosine; UDP(3-); UDP-alpha-D-galactose(2-); adenosine 3',5'-bismonophosphate(4-); beta-D-galactosylceramide sulfate(1-); cytidine 5'-monophosphate(2-); digalactosylceramide; digalactosylceramide sulfate

Pathway: gala-series glycosphingolipids biosynthesis